EC 4.3.2.1: argininosuccinate lyase (BRENDA) (part 2 of 3)
Reaction: 2-(Nomega-L-arginino)succinate = fumarate + L-arginine

Wagemaker, M.J.; Eastwood, D.C.; van der Drift, C.; Jetten, M.S.; Burton, K.; Van Griensven, L.J.; Op den Camp, H.J. Argininosuccinate synthetase and argininosuccinate lyase: two ornithine cycle enzymes from Agaricus bisporus (2007), Mycol. Res., 111, 493-502.
Organisms: Agaricus bisporus
Protein: Q9P870
Natural substrates and products: 2-(Nomega-L-arginino)succinate -> fumarate + L-arginine
Source tissue: cap; gill; stipe
Molecular weight: 52340 Da (the asl open reading frame encodes a protein of 464 amino acids with a calculated mass of 52337 Da)
Cloning: into the pGEM-T vector for sequence analysis
Names used: Argininosuccinate lyase; ASL

Bizzoco, E.; Faussone-Pellegrini, M.S.; Vannucchi, M.G. Activated microglia cells express argininosuccinate synthetase and argininosuccinate lyase in the rat brain after transient ischemia (2007), Exp. Neurol., 208, 100-109.
Organisms: Rattus norvegicus
Protein: male wistar rat
Natural substrates and products: 2-(Nomega-L-arginino)succinate -> fumarate + L-arginine
Source tissue: brain; microglia
Application: medicine (argininosuccinate lyase is present in activated microglia cells in the ischemic rat)
Names used: Argininosuccinate lyase; ASL

Tischner, R.; Galli, M.; Heimer, Y.M.; Bielefeld, S.; Okamoto, M.; Mack, A.; Crawford, N.M. Interference with the citrulline-based nitric oxide synthase assay by argininosuccinate lyase activity in Arabidopsis extracts (2007), FEBS J., 274, 4238-4245.
Organisms: Arabidopsis thaliana
Natural substrates and products: 2-(Nomega-L-arginino)succinate <=> fumarate + L-arginine
Substrates and products: arginine + fumarate <=> argininosuccinate
Inhibitors (-): argininosuccinate (0.3 mM inhibits the reaction by 97%)
KM: 4.5 mM for fumarate
Source tissue: leaf
pH optimum: 7.4 (activity assay)
Temperature optimum: 30 °C (activity assay)
Purification: leaf extract is centrifuged, the supernatant lyophilized, the resuspended material is partially purified on a G-15 Sephadex and a Q-Sepharose FF column
Names used: Argininosuccinate lyase

Lam, T.L.; Wong, G.K.; Chong, H.C.; Cheng, P.N.; Choi, S.C.; Chow, T.L.; Kwok, S.Y.; Poon, R.T.; Wheatley, D.N.; Lo, W.H.; Leung, Y.C. Recombinant human arginase inhibits proliferation of human hepatocellular carcinoma by inducing cell cycle arrest (2009), Cancer Lett., 277, 91-100.
Organisms: Homo sapiens
Source tissue: HEP-3B cell; hepatoma cell
Names used: ASL

Mitchell, S.; Ellingson, C.; Coyne, T.; Hall, L.; Neill, M.; Christian, N.; Higham, C.; Dobrowolski, S.F.; Tuchman, M.; Summar, M.; Summar, M. Genetic variation in the urea cycle: a model resource for investigating key candidate genes for common diseases (2009), Hum. Mutat., 30, 56-60.
Organisms: Homo sapiens
Substrates and products: argininosuccinate -> fumarate + L-Arg
Names used: ASL

Takagi, M.; Yonezawa, T.; Haga, S.; Shingu, H.; Kobayashi, Y.; Takahashi, T.; Ohtani, Y.; Obara, Y.; Katoh, K. Changes of activity and mRNA expression of urea cycle enzymes in the liver of developing Holstein calves (2008), J. Anim. Sci., 86, 1526-1532.
Organisms: Bos taurus
Inhibitors (-): mRNA expression and activity of liver argininosuccinate lyase decrease with age
Source tissue: liver

Feng, J.F.; Chen, T.M.; Wen, Y.A.; Wang, J.; Tu, Z.G. Study of serum argininosuccinate lyase determination for diagnosis of liver diseases (2008), J. Clin. Lab. Anal., 22, 220-227.
Organisms: Homo sapiens
Substrates and products: argininosuccinate <=> fumarate + L-Arg
Source tissue: serum
Application: medicine (argininosuccinate lyase is a valuable marker for estimating hepatopathy)
Names used: argininosuccinase; ASL

Laberge, T.; Walsh, P.J.; McDonald, M.D. Effects of crowding on ornithine-urea cycle enzyme mRNA expression and activity in gulf toadfish (Opsanus beta) (2009), J. Exp. Biol., 212, 2394-2402.
Organisms: Opsanus beta
Protein: Gulf toadfish
Expression: down-regulated (mRNA levels in liver decrease significantly when gulf toadfishes are crowded by 7 days)
Source tissue: liver (mRNA detectable)
Names used: Argininosuccinate lyase; ASL

Levillain, O.; Rabier, D.; Duclos, B.; Gaudreau, P.; Vinay, P. L-Arginine metabolism in dog kidney and isolated nephron segments (2008), Metab. Clin. Exp., 57, 9-23.
Organisms: Canis lupus familiaris
Substrates and products: argininosuccinate -> fumarate + L-Arg
Localisation: cytosol
Source tissue: kidney; renal cortex
Molecular weight: 51700 Da (SDS-PAGE)
Names used: ASL

Bringel, F.; Hammann, P.; Kugler, V.; Arsene-Ploetze, F. Lactobacillus plantarum response to inorganic carbon concentrations: PyrR2-dependent and -independent transcription regulation of genes involved in arginine and nucleotide metabolism (2008), Microbiology, 154, 2629-2640.
Organisms: Lactiplantibacillus plantarum
Protein: subspecies Lactobacillus plantarum plantarum
pI: 5.2 (isoelectric focusing)
Names used: ArgH

Eastwood, D.C.; Challen, M.P.; Zhang, C.; Jenkins, H.; Henderson, J.; Burton, K.S. Hairpin-mediated down-regulation of the urea cycle enzyme argininosuccinate lyase in Agaricus bisporus (2008), Mycol. Res., 112, 708-716.
Organisms: Agaricus bisporus
Protein: asl (Q9P8B5) (fragment)
Substrates and products: argininosuccinate -> fumarate + L-Arg
Source tissue: fruit body
Names used: ASL

Nagasaka, H.; Tsukahara, H.; Yorifuji, T.; Miida, T.; Murayama, K.; Tsuruoka, T.; Takatani, T.; Kanazawa, M.; Kobayashi, K.; Okano, Y.; Takayanagi, M. Evaluation of endogenous nitric oxide synthesis in congenital urea cycle enzyme defects (2009), Metab. Clin. Exp., 58, 278-282.
Organisms: Homo sapiens
Function: metabolism (ASL synthesizes the second step in production of arginine, which is a part of the congenital urea cycle)
Source tissue: kidney; liver; vascular endothelium
Names used: Argininosuccinate lyase; ASL

Chen, G.F.; Baylis, C. In vivo renal arginine release is impaired throughout development of chronic kidney disease (2010), Am. J. Physiol. Renal Physiol., 298, F95-102.
Organisms: Rattus norvegicus
Source tissue: kidney (renal cortex)
Names used: Argininosuccinate lyase; ASL

Swamy, M.; Sirajudeen, K.N.; Chandran, G. Nitric oxide (NO), citrulline-NO cycle enzymes, glutamine synthetase, and oxidative status in kainic acid-mediated excitotoxicity in rat brain (2009), Drug Chem. Toxicol., 32, 326-331.
Organisms: Rattus norvegicus
Source tissue: brain stem; cerebellum; cerebral cortex
Names used: Argininosuccinate lyase

Trevisson, E.; Burlina, A.; Doimo, M.; Pertegato, V.; Casarin, A.; Cesaro, L.; Navas, P.; Basso, G.; Sartori, G.; Salviati, L. Functional complementation in yeast allows molecular characterization of missense argininosuccinate lyase mutations (2009), J. Biol. Chem., 284, 28926-28934.
Organisms: Homo sapiens, Saccharomyces cerevisiae
Protein: ASL (P04424) [Homo sapiens]
Source tissue: leukocyte (using DNA) [Homo sapiens]
Variants: D31N (missense mutation found in patients with late onset of argininosuccinic aciduria, residual activity) [Homo sapiens]; E73K (missense mutation found in patient with neonatal onset of argininosuccinic aciduria, enzyme inactive) [Homo sapiens]; M382R (missense mutation found in patient with neonatal onset of argininosuccinic aciduria, residual activity) [Homo sapiens]; Q286R (missense mutation found in patient with neonatal onset of argininosuccinic aciduria, enzyme inactive) [Homo sapiens]; R113Q (missense mutation found in patient with neonatal onset of argininosuccinic aciduria, enzyme inactive) [Homo sapiens]; R182Q (missense mutation found in patient with late onset of argininosuccinic aciduria, enzyme inactive) [Homo sapiens]; R186Q (missense mutation found in patient with neonatal onset of argininosuccinic aciduria, residual activity) [Homo sapiens]; R236W (missense mutation found in patient with neonatal onset of argininosuccinic aciduria, enzyme inactive) [Homo sapiens]; R297Q (missense mutation found in patient with late onset of argininosuccinic aciduria, residual activity) [Homo sapiens]; R456W missense mutation found in patient with neonatal onset of argininosuccinic aciduria (residual activity) [Homo sapiens]; V178M (missense mutation combined with mutation R186Q on the other allele found in patient with neonatal onset of argininosuccinic aciduria, enzyme activity reduced compared to wild-type) [Homo sapiens]; V335L (missense mutation found in patients with late onset of argininosuccinic aciduria, enzyme activity reduced compared to wild-type) [Homo sapiens]
Names used: ARG4 [Saccharomyces cerevisiae]; Argininosuccinate lyase [Saccharomyces cerevisiae, Homo sapiens]; ASL [Homo sapiens]; hASL [Homo sapiens]

Mercimek-Mahmutoglu, S.; Moeslinger, D.; Haeberle, J.; Engel, K.; Herle, M.; Strobl, M.W.; Scheibenreiter, S.; Muehl, A.; Stoeckler-Ipsiroglu, S. Long-term outcome of patients with argininosuccinate lyase deficiency diagnosed by newborn screening in Austria (2010), Mol. Genet. Metab., 100, 24-28.
Organisms: Homo sapiens
Function: metabolism (synthesizes the second last step in the conversion of ammonia into urea)
Source tissue: erythrocyte
Names used: Argininosuccinate lyase; ASL

Neill, M.A.; Aschner, J.; Barr, F.; Summar, M.L. Quantitative RT-PCR comparison of the urea and nitric oxide cycle gene transcripts in adult human tissues (2009), Mol. Genet. Metab., 97, 121-127.
Organisms: Homo sapiens
Natural substrates and products: argininosuccinate -> fumarate + L-Arg (biological activity in liver, ileum, small intestine, heart, lung and kidney within the urea and nitric oxide cycle)
Function: metabolism (biological activity in liver, ileum, small intestine, heart, lung and kidney within the urea and nitric oxide cycle)
Source tissue: brain stem (low mRNA content); heart; ileum; kidney; liver; lung; pancreas; skeletal muscle (low mRNA content); small intestine; spleen; testis
Names used: Argininosuccinate lyase; ASL

Chen, G.F.; Wagner, L.; Sasser, J.M.; Zharikov, S.; Moningka, N.C.; Baylis, C. Effects of angiotensin type 1 receptor blockade on arginine and ADMA synthesis and metabolic pathways in fawn-hooded hypertensive rats (2010), Nephrol. Dial. Transplant., 25, 3518-3525.
Organisms: Rattus norvegicus
Protein: fawn-hooded hypertensive (FHH) rats
Source tissue: kidney (renal cortex); liver
Molecular weight: 50000 Da (SDS-PAGE)
Names used: Argininosuccinate lyase; ASL

Zhao, S.; Xu, W.; Jiang, W.; Yu, W.; Lin, Y.; Zhang, T.; Yao, J.; Zhou, L.; Zeng, Y.; Li, H.; Li, Y.; Shi, J.; An, W.; Hancock, S.; He, F.; Qin, L.; Chin, J.; Yang, P.; Chen, X.; Lei, Q.; Xiong, Y.; Guan, K. Regulation of cellular metabolism by protein lysine acetylation (2010), Science, 327, 1000-1004.
Organisms: Homo sapiens
Natural substrates and products: argininosuccinate -> fumarate + L-Arg
Substrates and products: fumarate + arginine <=> argininosuccinate
Activators (+): amino acids (extra amino acids in culture media increases activity of ASL by decreasing inhibitory acetylation rate)
Inhibitors (-): D-glucose (12.5 mM glucose decreases activity of ASL by 20%, 25 mM glucose by 50%); acetylation at Lys288 or Lys69 decreases activity of ASL
Source tissue: liver
Post-translational modification: side-chain modification (acetylation at Lys288 or Lys69 in liver decreases activity of ASL)
Variants: K288R (132% of wild-type activity)
Cloning: overexpressed in HEK293T cells or in Escherichia coli
Names used: Argininosuccinate lyase; ASL

Sharma, S.; Kumar, S.; Sud, N.; Wiseman, D.A.; Tian, J.; Rehmani, I.; Datar, S.; Oishi, P.; Fratz, S.; Venema, R.C.; Fineman, J.R.; Black, S.M. Alterations in lung arginine metabolism in lambs with pulmonary hypertension associated with increased pulmonary blood flow (2009), Vascul. Pharmacol., 51, 359-364.
Organisms: Ovis aries
Natural substrates and products: argininosuccinate -> fumarate + L-Arg
Specific activity: 0.0012 µmol/min/mg (activity in lung homogenate)
Expression: down-regulated (expression of ASL is significantly decreased to 50% in Shunt lambs)
Source tissue: lung
Names used: Argininosuccinate lyase; ASL

Cao, Y.L.; Li, G.L.; Wang, K.T.; Zhang, H.Y.; Li, L.F. Crystallization and preliminary X-ray analysis of argininosuccinate lyase from Streptococcus mutans (2011), Acta Crystallogr. Sect. F, 67, 682-684.
Organisms: Streptococcus mutans
Protein: argH (Q8DVX5)
Subunits: tetramer (4 * 51500, calculated)
Molecular weight: 51500 Da (4 * 51500, calculated); 220000 Da (gel filtration, recombinant fusion protein)
Crystal structure: to 2.5 A resolution, space group R3
Cloning: expression in Escherichia coli
Purification: recombinant protein
Names used: ArgH

Chen, Y.H.; Lee, M.T.; Cheng, Y.W.; Chou, W.Y.; Yu, C.M.; Lee, H.J. Distinct interactions of alphaA-crystallin with homologous substrate proteins, delta-crystallin and argininosuccinate lyase, under thermal stress (2011), Biochimie, 93, 314-320.
Organisms: Homo sapiens
Function: metabolism (small heat shock protein, alphaA-crystallin, functions as a molecular chaperone, and enhances thermal stability of both delta-crystallin and ASL. Thermal unfolding of delta-crystallin or ASL in the presence of alphaA-crystallin follows a similar three-state model. A stable intermediate which retains about 30% alpha-helical structure is observed. Protection from thermal denaturation by alphaA-crystallin is by interaction with partly unfolded ASL to form high molecular weight heteroligomers. Aggregate formation of ASL is significantly reduced in the presence of alphaA-crystallin. The extent of protection of ASL at different ratios of alpahA-crystallin is described by hyperbolic curves, suggesting the preferential recognition of partly unfolded ASL by alphaA-crystallin)
Subunits: small heat shock protein, alphaA-crystallin, functions as a molecular chaperone, and enhances thermal stability of both delta-crystallin and ASL. Thermal unfolding of delta-crystallin or ASL in the presence of alphaA-crystallin follows a similar three-state model. A stable intermediate which retains about 30% alpha-helical structure is observed. Protection from thermal denaturation by alphaA-crystallin is by interaction with partly unfolded ASL to form high molecular weight heteroligomers. Aggregate formation of ASL is significantly reduced in the presence of alphaA-crystallin. The extent of protection of ASL at different ratios of alpahA-crystallin is described by hyperbolic curves, suggesting the preferential recognition of partly unfolded ASL by alphaA-crystallin
Thermal stability: 54 °C (mid-point temperature transition 2); 57 °C (mid-point temperature transition 1 and 3); 58 °C (mid-point temperature transition 3, presence of alphaA-crystallin); 83 °C (mid-point temperature transition 1, presence of alphaA-crystallin); 85 °C (mid-point temperature transition 2, presence of alphaA-crystallin)
Cloning: expression in Escherichia coli

Engel, K.; Vuissoz, J.; Eggimann, S.; Groux, M.; Berning, C.; Hu, L.; Klaus, V.; Moeslinger, D.; Mercimek-Mahmutoglu, S.; Stöckler, S.; Wermuth, B.; Häberle, J.; Nuoffer, J. Bacterial expression of mutant argininosuccinate lyase reveals imperfect correlation of in-vitro enzyme activity with clinical phenotype in argininosuccinic aciduria (2012), J. Inherit. Metab. Dis., 35, 133-140.
Organisms: Homo sapiens
Substrates and products: (Nomega-L-arginino)succinate -> fumarate + L-arginine
KM: 0.2 mM for (Nomega-L-arginino)succinate (mutant c.532 G>A, pH 7.5, 37°C); 0.23 mM for (Nomega-L-arginino)succinate (mutant c.1135 C>T, pH 7.5, 37°C); 2.6 mM for (Nomega-L-arginino)succinate (wild-type, pH 7.5, 37°C)
Specific activity: 3 µmol/min/mg (mutant c.C1153T, pH 7.5, 37°C); 5 µmol/min/mg (mutant c.A943G, pH 7.5, 37°C); 20 µmol/min/mg (mutant c.T299C, pH 7.5, 37°C); 23 µmol/min/mg (mutant c.A857G, pH 7.5, 37°C); 41 µmol/min/mg (mutant c.A566G, pH 7.5, 37°C); 208 µmol/min/mg (mutant c.G532A, pH 7.5, 37°C); 280 µmol/min/mg (mutant c.C1135T, pH 7.5, 37°C); 4227 µmol/min/mg (wild-type, pH 7.5, 37°C)
Variants: expression of mutant ASL proteins in Escherichia coli. The known classical p.Q286R, the novel classical p.K315E and the known mutations p.I100T, p.E189G and p.R385C, which all have been linked to a mild phenotype of argininosuccinic aciduria, show no significant residual activity. There is some enzyme activity detected with the p.V178M (5% of wild-type), and p.R379C (10% of wild-type) mutations in which Km values for argininosuccinic acid differs significantly from the wild-type ASL protein
Cloning: expression in Escherichia coli
Application: medicine (expression of mutant ASL proteins in Escherichia coli. The known classical p.Q286R, the novel classical p.K315E and the known mutations p.I100T, p.E189G and p.R385C, which all have been linked to a mild phenotype of argininosuccinic aciduria, show no significant residual activity. There is some enzyme activity detected with the p.V178M (5% of wild-type), and p.R379C (10% of wild-type) mutations in which Km values for argininosuccinic acid differs significantly from the wild-type ASL protein)

Van de Casteele, M.; Demarez, M.; Legrain, C.; Glansdorff, N.; Pierard, A. Pathways of arginine biosynthesis in extreme thermophilic archaeo- and eubacteria (1990), J. Gen. Microbiol., 136, 1177-1183.
Organisms: Pyrococcus furiosus, Saccharolobus solfataricus, Saccharolobus solfataricus P1
Specific activity: 0.003 µmol/min/mg (pH and temperature not specified in the publication, activity in cell culture in growth medium with 0.2% yeast extract) [Saccharolobus solfataricus]; 0.003 µmol/min/mg (pH and temperature not specified in the publication, activity in cell culture in growth medium with 0.5% peptone and 0.1%yeast extract) [Pyrococcus furiosus]; 0.006 µmol/min/mg (pH and temperature not specified in the publication, activity in cell culture in minimal growth medium with 20 mM glucose and 5 mM NH4+) [Saccharolobus solfataricus]
Function: metabolism (Sulfolobus solfataricus lacks ornithine acetyltransferase and thus forms N-acetylglutamate exclusively via the energetically less favourable reaction catalysed by N-acetylglutamate synthase, investing 1 mol of acetyl CoA per mol of N-acetyl intermediate synthesized) [Saccharolobus solfataricus]
Expression: threefold repression of enzyme formation by arginine [Saccharolobus solfataricus]
Names used: argininosuccinase [Pyrococcus furiosus, Saccharolobus solfataricus]

Paul, A.; Mishra, A.; Surolia, A.; Vijayan, M. Cloning, expression, purification, crystallization and preliminary X-ray studies of argininosuccinate lyase (Rv1659) from Mycobacterium tuberculosis (2013), Acta Crystallogr. Sect. F, 69, 1422-1424.
Organisms: Mycobacterium tuberculosis, Mycobacterium tuberculosis H37Rv
Protein: argH (P9WPY7) (gene Rv1659) [Mycobacterium tuberculosis, Mycobacterium tuberculosis H37Rv]
Function: metabolism (last enzyme in the arginine biosynthesis pathway) [Mycobacterium tuberculosis]
Subunits: homotetramer (4 * 50900, recombinant His-tagged enzyme, SDS-PAGE) [Mycobacterium tuberculosis]
Molecular weight: 50900 Da (4 * 50900, recombinant His-tagged enzyme, SDS-PAGE) [Mycobacterium tuberculosis]
Crystal structure: purified recombinant His-tagged enzyme, microbatch-under-oil method, mixing of 0.002 ml of 9.5 mg/ml protein in 25 mM phosphate buffer, pH 7.4, with 0.002 ml of precipitant solution containing 100 mM Bis-Tris, pH 5.5, 25% w/v polyethylene glycol 3350, X-ray diffraction structure determination and analysis at 2.40 A resolution, molecular replacement method [Mycobacterium tuberculosis]
Cloning: gene argH, expression of Rv1659 as His-tagged protein, with an extra methionine at the N-terminus and an extended sequence LEHHHHHH at the C-terminus, in Escherichia coli strain BL21 (DE3) [Mycobacterium tuberculosis]
Purification: recombinant C-terminally His-tagged enzyme from Escherichia coli strain BL21 (DE3) by nickel affinity chromatography and dialysis to homogeneity [Mycobacterium tuberculosis]
Names used: ArgH [Mycobacterium tuberculosis]; Rv1659 [Mycobacterium tuberculosis]

Premkumar, M.H.; Sule, G.; Nagamani, S.C.; Chakkalakal, S.; Nordin, A.; Jain, M.; Ruan, M.Z.; Bertin, T.; Dawson, B.; Zhang, J.; Schady, D.; Bryan, N.S.; Campeau, P.M.; Erez, A.; Lee, B. Argininosuccinate lyase in enterocytes protects from development of necrotizing enterocolitis (2014), Am. J. Physiol. Gastrointest. Liver Physiol., 307, G347-G354.
Organisms: Mus musculus, Rattus norvegicus
Function: malfunction (loss of enterocyte-derived enzyme results in increased incidence of necrotizing enterocolitis, phenotype, overview) [Mus musculus, Rattus norvegicus]; physiological function (argininosuccinate lyase in enterocytes protects from development of necrotizing enterocolitis, cell-autonomous role of the enzyme. The enzyme is required to maintain a NO synthesis complex containing NO synthase, argininosuccinate synthase, HSP90, and the arginine transporter SLC7A1) [Mus musculus, Rattus norvegicus]
Source tissue: enterocyte [Mus musculus, Rattus norvegicus]; IEC-6 cell [Rattus norvegicus]; ileum [Mus musculus, Rattus norvegicus]; intestine (intestinal segments from neonatal pups) [Mus musculus, Rattus norvegicus]
Variants: generation of enterocyte-specific knockout mice of the enzyme Asl by intercrossing Aslflox/flox mice with transgenic mice expressing Cre recombinase under the control of the villin promoter. Emgineered mice are grossly indistinguishable from their littermate Aslflox/flox controls and exhibit similar growth curves and life span. Enterocytes isolated from mutant mice demonstrate an 80% reduction in mRNA expression of the enzyme [Mus musculus]; knock-down of enzyme Asl in IEC-6 cells using lentivirus encoding shRNA targeting the enzyme. Loss of the enzyme impairs the migration of IEC-6 cells during conditions of stress [Rattus norvegicus]
Application: medicine (manipulating the enzyme expression or activity might be of potential benefit for treatment of necrotizing enterocolitis) [Mus musculus, Rattus norvegicus]

Zheng, L.; Mackenzie, E.D.; Karim, S.A.; Hedley, A.; Blyth, K.; Kalna, G.; Watson, D.G.; Szlosarek, P.; Frezza, C.; Gottlieb, E. Reversed argininosuccinate lyase activity in fumarate hydratase-deficient cancer cells (2013), Cancer Metab., 1, 12.
Organisms: Homo sapiens, Mus musculus
Natural substrates and products: fumarate + L-arginine <=> 2-(Nomega-L-arginino)succinate (accumulation of fumarate leads to reversed argininosuccinate lyase activity in fumarate hydratase-deficient cancer cells) [Mus musculus, Homo sapiens]
Substrates and products: 2-(Nomega-L-arginino)succinate <=> fumarate + L-arginine [Mus musculus, Homo sapiens]
Function: malfunction (an increase in aspartate- and citrulline-derived argininosuccinate is a consequence of enzyme inhibition by high levels of fumarate in fumarate hydratase-deficient cells. In these cells, argininosuccinate is not produced from citrulline and aspartate in FH-deficient cells but rather from arginine and fumarate) [Mus musculus]; malfunction (argininosuccinate aciduria is observed in patients deficient in the enzyme. An increase in aspartate- and citrulline-derived argininosuccinate is a consequence of enzyme inhibition by high levels of fumarate in fumarate hydratase-deficient cells. In these cells, argininosuccinate is not produced from citrulline and aspartate in FH-deficient cells but rather from arginine and fumarate) [Homo sapiens]; depleting arginine from the growth media by the addition of pegylated arginine deiminase decreases the production of argininosuccinate in FH-deficient cells and reduces cell survival and proliferation [Mus musculus, Homo sapiens]; physiological function (loss of function of fumarate hydratase, the mitochondrial tumor suppressor and tricarboxylic acid cycle enzyme, is associated with a highly malignant form of papillary and collecting duct renal cell cancer. The accumulation of fumarate leads to reversed argininosuccinate lyase activity in fumarate hydratase-deficient cancer cells from Fh1-deficient humans, making these cells auxotrophic for arginine, which opens a therapeutic perspective for the cure of hereditary leiomyomatosis and renal cell cancer. The urea cycle metabolite argininosuccinate is a common metabolic biomarker of FH deficiency) [Homo sapiens]; physiological function (loss of function of fumarate hydratase, the mitochondrial tumor suppressor and tricarboxylic acid cycle enzyme, is associated with a highly malignant form of papillary and collecting duct renal cell cancer. The accumulation of fumarate leads to reversed argininosuccinate lyase activity in fumarate hydratase-deficient cancer cells from Fh1-deficient mice, making these cells auxotrophic for arginine) [Mus musculus]
Source tissue: kidney [Mus musculus, Homo sapiens]; kidney cancer cell [Mus musculus, Homo sapiens]; UOK-262 cell (fumarate hydratase defiecient or proficient cells, the latter termed UOKpFH cells) [Homo sapiens]
Application: diagnostics (the urea cycle metabolite argininosuccinate is a common metabolic biomarker of FH deficiency) [Mus musculus, Homo sapiens]; medicine (loss of function of fumarate hydratase, the mitochondrial tumor suppressor and tricarboxylic acid cycle enzyme, is associated with a highly malignant form of papillary and collecting duct renal cell cancer The accumulation of fumarate leads to reversed argininosuccinate lyase activity in fumarate hydratase-deficient cancer cells from Fh1-deficient humans, making these cells auxotrophic for arginine, which opens a therapeutic perspective for the cure of hereditary leiomyomatosis and renal cell cancer) [Homo sapiens]
Names used: ASL [Mus musculus, Homo sapiens]

Han, X.; Sun, X.; Shan, X.; Zhang, M.; Song, J.; Tian, M.; Fan, G.; Wang, S.; Tong, Y.; Ding, C.; Yu, S. In vivo-induced argininosuccinate lyase plays a role in the replication of Brucella abortus in RAW264.7 cells (2014), Microbiology, 160, 567-575.
Organisms: Mus musculus, Mus musculus BALB/c
Protein: gene asl [Mus musculus, Mus musculus BALB/c]
Function: physiological function (the asl gene plays an important role in the replication of Brucella abortus in RAW-264.7 cells) [Mus musculus]
Expression: up-regulated (Brucella abortus strain 2308 infection highly induces enzyme expression in RAW-264.7 cells) [Mus musculus]
Source tissue: RAW-264.7 cell [Mus musculus]
Variants: construction of an asl gene-deleted mutant strain S2308DELTAASL by allelic exchange involving insertion of a chloramphenicol resistance cassette in a BamHI site [Mus musculus]
Cloning: gene asl, quantitative realtime PCR expression analysis in infected and control cells [Mus musculus]
Application: diagnostics (the enzyme may be used as a candidate marker for serodiagnosis of brucellosis) [Mus musculus]
Names used: ASL [Mus musculus]

Erez, A.; Nagamani, S.C.; Shchelochkov, O.A.; Premkumar, M.H.; Campeau, P.M.; Chen, Y.; Garg, H.K.; Li, L.; Mian, A.; Bertin, T.K.; Black, J.O.; Zeng, H.; Tang, Y.; Reddy, A.K.; Summar, M.; OBrien, W.E.; Harrison, D.G.; Mitch, W.E.; Marini, J.C.; Aschner, J.L.; Bryan, N.S.; Lee, B. Requirement of argininosuccinate lyase for systemic nitric oxide production (2011), Nat. Med., 17, 1619-1626.
Organisms: Homo sapiens, Mus musculus
Natural substrates and products: 2-(Nomega-L-arginino)succinate <=> fumarate + L-arginine [Mus musculus, Homo sapiens]
Function: malfunction (argininosuccinic aciduria, ASA, MIM 207900, is the second most common human urea cycle disorder and is caused by deficiency of argininosuccinate lyase. Subjects with ASA disease cannot generate arginine from citrulline. Loss of the enzyme also leads to reduced NO synthesis due to decreased endogenous arginine synthesis as well as reduced utilization of extracellular arginine for NO production in humans) [Homo sapiens]; malfunction (loss of the enzyme leads to reduced NO synthesis due to decreased endogenous arginine synthesis as well as reduced utilization of extracellular arginine for NO production in mice. Enzyme hypomorphic mice show global NO deficiency and evidence of multi-organ dysfunction, phenotypes, hypomorphic mouse model of enzyme deficiency, overview) [Mus musculus]; Asl enzyme-dependent nitric oxide synthase complex [Mus musculus, Homo sapiens]; physiological function (the enzyme has a structural function in addition to its catalytic activity. The enzyme plays a more central role in cellular arginine utilization for NO synthesis beyond intracellular recycling of citrulline into arginine) [Mus musculus, Homo sapiens]
Localisation: cytoplasm [Mus musculus, Homo sapiens]
Source tissue: fibroblast [Homo sapiens]; liver [Homo sapiens]
Variants: R113Q (site-directed mutagenesis, the R113Q mutation abolishes the catalytic activity of the enzyme without affecting its protein stability) [Homo sapiens]; R236W (site-directed mutagenesis, catalytically inactive mutant, that is structurally intact) [Homo sapiens]
Cloning: in vitro overexpression of ASL enzyme mutant R236W in COS7 cells andprimary fibroblasts [Homo sapiens]
Application: medicine (the enzyme may serve as a target for manipulating NO production and treatment of NO-related diseases) [Homo sapiens]
Names used: ASL [Mus musculus, Homo sapiens]

Xia, J.; Yamaji, N.; Che, J.; Shen, R.F.; Ma, J.F. Normal root elongation requires arginine produced by argininosuccinate lyase in rice (2014), Plant J., 78, 215-226.
Organisms: Oryza sativa
Protein: cv. Nipponbare, gene OsASL1
Substrates and products: the genetic variant OsASL1.1 has argininosuccinate lyase activity, while variant OsASL1.2 has no activity
Function: malfunction (a point mutation of a gene encoding argininosuccinate lyase causes a short root phenotype in the root elongation defect 1 mutant ref1, the enzyme activity is lost by the mutation R140L in OsASL1.1. The mutant has a shorter length from the quiescent center to the starting point of the elongation zone but a similar cell size and number of lateral and crown roots, and similar radial structure and nutrient uptake patterns compared to the wild-type. The mutant phenotype can be rescued by exogenous addition of arginine, but not by other amino acids); metabolism (the enzyme catalyzes the last step of arginine biosynthesis); physiological function (the enzyme is required for arginine production for use in normal root elongation in rice)
Localisation: chloroplast (expression of OsASL1.1); plastid (expression of OsASL1.1)
Source tissue: expression patterns of OsASL1.1 and OsALS1.2, abundance of OsALS1.2 is much lower than that of OsASL1.1 in either tissue, overview; root (expression of enzyme genetic variant OsASL1.1); shoot (expression of enzyme genetic variant OsASL1.1)
Variants: isolation of the osred1, i.e. Oryza sativa root elongation defect, mutant from a short root-phenotype Tos-17 transposon insertion line, NE7046; R140L (naturally occuring mutation of variant OsASL1.1, which renders the enzyme catalytically inactive)
Cloning: gene OsASL1, two variants OsASL1.1 and OsASL1.2 resulting from different transcription start sites, map-based cloning, only OsASL1.1 is able to complement the ref1 mutant phenotype, functional expression of OsASL1.1 in Saccharomyces cerevisiae, plastid-localized expression of OsASL1.1-GFP fusion protein in onion epidermal cells
Names used: AL

Mishra, A.; Surolia, A. Biochemical characterization of argininosuccinate lyase from M. tuberculosis significance of a c-terminal cysteine in catalysis and thermal stability (2017), IUBMB Life, 69, 896-907 .
Organisms: Mycobacterium tuberculosis, Mycobacterium tuberculosis ATCC 25618
Protein: argH (P9WPY7) [Mycobacterium tuberculosis, Mycobacterium tuberculosis ATCC 25618]
Natural substrates and products: 2-(Nomega-L-arginino)succinate -> fumarate + L-arginine (last enzyme of the arginine biosynthesis pathway) [Mycobacterium tuberculosis, Mycobacterium tuberculosis ATCC 25618]
Substrates and products: 2-(Nomega-L-arginino)succinate -> fumarate + L-arginine [Mycobacterium tuberculosis, Mycobacterium tuberculosis ATCC 25618]
Inhibitors (-): fumarate (a potential feedback mechanism is proposed, wherein the Cys441 is covalently modified to S-(2-succinyl) cysteine by one of the products, fumarate) [Mycobacterium tuberculosis]
KM: 0.032 mM for 2-(Nomega-L-arginino)succinate (pH 7.4, 25°C, mutant enzyme C441S) [Mycobacterium tuberculosis]; 0.112 mM for 2-(Nomega-L-arginino)succinate (pH 7.4, 25°C, wild-type enzyme) [Mycobacterium tuberculosis]
kcat: 14.63 s-1 for 2-(Nomega-L-arginino)succinate (pH 7.4, 25°C, wild-type enzyme) [Mycobacterium tuberculosis]; 29.27 s-1 for 2-(Nomega-L-arginino)succinate (pH 7.4, 25°C, mutant enzyme C441S) [Mycobacterium tuberculosis]
kcat/KM: 130 mM-1 s-1 for 2-(Nomega-L-arginino)succinate (pH 7.4, 25°C, wild-type enzyme) [Mycobacterium tuberculosis]; 914 mM-1 s-1 for 2-(Nomega-L-arginino)succinate (pH 7.4, 25°C, mutant enzyme C441S) [Mycobacterium tuberculosis]
Function: metabolism (last enzyme of the arginine biosynthesis pathway. Esential enzyme for the growth and survival of Mycobacterium tuberculosis) [Mycobacterium tuberculosis]
Variants: C441A (striking decrease in the enzymatic activity, while retaining the overall secondary to quaternary structure of the protein) [Mycobacterium tuberculosis]; C441S (significant increase in activity, as compared to the wild-type enzyme, the mutant enzyme has higher thermal stability and maintains significant activity at high temperatures. The mutant shows a marked increase in enzymatic activity as it lacks this cysteine dependent feedback inhibition) [Mycobacterium tuberculosis]
Subunits: tetramer (4 * 50900) [Mycobacterium tuberculosis]
Molecular weight: 20000 Da (non-denaturing PAGE) [Mycobacterium tuberculosis]
pH optimum: 7.4 (assay at) [Mycobacterium tuberculosis]
Temperature optimum: 25 °C (assay at) [Mycobacterium tuberculosis]
Thermal stability: 42.5 °C (Tm-value of mutant enzyme C441A) [Mycobacterium tuberculosis]; 47 °C (Tm-value of wild-type enzyme) [Mycobacterium tuberculosis]; 53 °C (Tm-value of mutant enzyme C441S) [Mycobacterium tuberculosis]
Cloning: expression in Escherichia coli BL21-DE3 [Mycobacterium tuberculosis]
Names used: ArgH [Mycobacterium tuberculosis]; Rv1659 [Mycobacterium tuberculosis]